MNXR203172: reaction in the MetaNetX namespace

Reaction: 2-oxoglutarate (MNXM1368744) + (1R,2R,3S,8R,10R,11R,15S,16S)-3-(acetyloxy)-15-(1-hydroxy-4-oxobutan-2-yl)-2,7,7,11,16-pentamethyl-5-oxo-6-oxatetracyclo[9.7.0.0(2,8).0(12,16)]octadec-12-en-10-yl acetate (MNXM1411708) + O2 (MNXM735438) = CO2 (MNXM13) + kihadalactone A (MNXM1411709) + succinate (MNXM25) + 2 H2O (WATER)
Mass and charge balanced.

The same reaction in each source database:
- Rhea 80355: (1R,2R,3S,8R,10R,11R,15S,16S)-3-(acetyloxy)-15-(1-hydroxy-4-oxobutan-2-yl)-2,7,7,11,16-pentamethyl-5-oxo-6-oxatetracyclo[9.7.0.0(2,8).0(12,16)]octadec-12-en-10-yl acetate + 2-oxoglutarate + O2 = kihadalactone A + succinate + CO2 + 2 H2O
